MMR

Organism: Homo sapiens
Source: Reactome R-HSA-5358508; GO: mismatch repair (GO:0006298)

Part of: DNA Repair
Contains the pathways:
- Mismatch repair (MMR) directed by MSH2:MSH3 (MutSbeta)
- Mismatch repair (MMR) directed by MSH2:MSH6 (MutSalpha)

The mismatch repair (MMR) system corrects single base mismatches and small insertion and deletion loops (IDLs) of unpaired bases. MMR is primarily associated with DNA replication and is highly conserved across prokaryotes and eukaryotes. MMR consists of the following basic steps: a sensor (MutS homologue) detects a mismatch or IDL, the sensor activates a set of proteins (a MutL homologue and an exonuclease) that select the nascent DNA strand to be repaired, nick the strand, exonucleolytically remove a region of nucleotides containing the mismatch, and finally a DNA polymerase resynthesizes the strand and a ligase seals the remaining nick (reviewed in Kolodner and Marsischkny 1999, Iyer et al. 2006, Li 2008, Fukui 2010, Jiricny 2013).
Humans have 2 different MutS complexes. The MSH2:MSH6 heterodimer (MutSalpha) recognizes single base mismatches and small loops of one or two unpaired bases. The MSH2:MSH3 heterodimer (MutSbeta) recognizes loops of two or more unpaired bases. Upon binding a mismatch, the MutS complex becomes activated in an ATP-dependent manner allowing for subsequent downstream interactions and movement on the DNA substrate. (There are two mechanisms proposed: a sliding clamp and a switch diffusion model.) Though the order of steps and structural details are not fully known, the activated MutS complex interacts with MLH1:PMS2 (MutLalpha) and PCNA, the sliding clamp present at replication foci. The role of PCNA is multifaceted as it may act as a processivity factor in recruiting MMR proteins to replicating DNA, interact with MLH1:PMS2 and Exonuclease 1 (EXO1) to initiate excision of the recently replicated strand and direct DNA polymerase delta to initiate replacement of bases. MLH1:PMS2 makes an incision in the strand to be repaired and EXO1 extends the incision to make a single-stranded gap of up to 1 kb that removes the mismatched base(s). (Based on assays of purified human proteins, there is also a variant of the mismatch repair pathway that does not require EXO1, however the mechanism is not clear. EXO1 is almost always required, it is possible that the exonuclease activity of DNA polymerase delta may compensate in some situations and it has been proposed that other endonucleases may perform redundant functions in the absence of EXO1.) RPA binds the single-stranded region and a new strand is synthesized across the gap by DNA polymerase delta. The remaining nick is sealed by DNA ligase I (LIG1).
Concentrations of MMR proteins MSH2:MSH6 and MLH1:PMS2 increase in human cells during S phase and are at their highest level and activity during this phase of the cell cycle (Edelbrock et al. 2009). Defects in MSH2, MSH6, MLH1, and PMS2 cause hereditary nonpolyposis colorectal cancer (HNPCC, also known as Lynch syndrome) (reviewed in Martin-Lopez and Fishel 2013).
Evidence (PubMed): 10072354, 23572416, 18157157, 20725617, 19138690, 23545421, 16464007

Participating genes (sub-pathways included) (15): EXO1, LIG1, MLH1, MSH2, MSH3, MSH6, PCNA, PMS2, POLD1, POLD2, POLD3, POLD4, RPA1, RPA2, RPA3